Left side:
- 3beta-hydroxy-5alpha-androstan-17-one [epiandrosterone]: CHEBI:541975; formula C19H30O2, charge 0; SMILES C[C@]12CC[C@H](O)C[C@@H]1CC[C@@H]1[C@@H]2CC[C@]2(C)C(=O)CC[C@@H]12
- UDP-alpha-D-glucose [UDP-α-D-glucose(2−)]: CHEBI:58885; formula C15H22N2O17P2, charge -2; SMILES O=c1ccn([C@@H]2O[C@H](COP(=O)([O-])OP(=O)([O-])O[C@H]3O[C@H](CO)[C@@H](O)[C@H](O)[C@H]3O)[C@@H](O)[C@H]2O)c(=O)[nH]1
Right side:
- epiandrosterone 3-beta-D-glucoside [epiandrosterone 3-β-D-glucoside]: CHEBI:145048; formula C25H40O7, charge 0; SMILES C[C@]12CC[C@H](O[C@@H]3O[C@H](CO)[C@@H](O)[C@H](O)[C@H]3O)C[C@@H]1CC[C@@H]1[C@@H]2CC[C@]2(C)C(=O)CC[C@@H]12
- UDP [UDP(3−)]: CHEBI:58223; formula C9H11N2O12P2, charge -3; SMILES O=c1ccn([C@@H]2O[C@H](COP(=O)([O-])OP(=O)([O-])[O-])[C@@H](O)[C@H]2O)c(=O)[nH]1
- H(+) [hydron]: CHEBI:15378; formula H, charge 1; SMILES [H+]
Reaction SMILES (left to right): [H][C@@]12CC[C@]3([H])[C@]([H])(CC[C@]4(C)C(=O)CC[C@@]34[H])[C@@]1(C)CC[C@H](O)C2.O=C1C=CN([C@@H]2O[C@H](COP(=O)([O-])OP(=O)([O-])O[C@H]3O[C@H](CO)[C@@H](O)[C@H](O)[C@H]3O)[C@@H](O)[C@H]2O)C(=O)N1>>[H][C@@]12CC[C@]3([H])[C@]([H])(CC[C@]4(C)C(=O)CC[C@@]34[H])[C@@]1(C)CC[C@H](O[C@@H]1O[C@H](CO)[C@@H](O)[C@H](O)[C@H]1O)C2.O=C1C=CN([C@@H]2O[C@H](COP(=O)([O-])OP(=O)([O-])[O-])[C@@H](O)[C@H]2O)C(=O)N1.[H+]
Status: approved, chemically balanced.

Literature: PMID:17324374

These participants make up RHEA:61820: 3beta-hydroxy-5alpha-androstan-17-one + UDP-alpha-D-glucose = epiandrosterone 3-beta-D-glucoside + UDP + H(+)
Gene Ontology function: GO:0016906 sterol 3-beta-glucosyltransferase activity
Specific form of: a sterol + UDP-alpha-D-glucose = a sterol 3-beta-D-glucoside + UDP + H(+) (RHEA:22724)
